Variant: FAN1 mutation
KEGG variant 22909v1, Homo sapiens
Type: Loss of function
Gene: FAN1  FANCD2 and FANCI associated nuclease 1

## Variations
- mutations; OmimVar: 613534

## Networks
- Interstrand crosslink repair (nt06508)

## Diseases
- Karyomegalic interstitial nephritis (H02577)

## References
- Zhou W et al. FAN1 mutations cause karyomegalic interstitial nephritis, linking chronic kidney failure to defective DNA damage repair. Nat Genet 44:910-5 (2012) doi:10.1038/ng.2347
